nuclear pore complex protein Nup50
KEGG ortholog K14295
Symbol: NUP50, NPAP60

Pathways:
Nucleocytoplasmic transport (map03013)
Amyotrophic lateral sclerosis (map05014)

Functional classification:
KEGG Orthology (KO) > Brite Hierarchies > Protein families: genetic information processing > Messenger RNA biogenesis
Messenger RNA biogenesis > Eukaryotic type > mRNA surveillance and transport factors > Transport factors > Nuclear pore complex

Genes in model organisms:
Homo sapiens (human): NUP50
Mus musculus (house mouse): Nup50
Drosophila melanogaster (fruit fly): Nup50
Caenorhabditis elegans (nematode): npp-16
Rattus norvegicus (rat): Nup50
Danio rerio (zebrafish): nup50

Cross-references:
GO: 0017056
TC: 1.I.1.1

References:
Ogawa Y et al. Two isoforms of Npap60 (Nup50) differentially regulate nuclear protein import. Mol Biol Cell 21:630-8 (2010) doi:10.1091/mbc.E09-05-0374
Trichet V et al. Mapping and complex expression pattern of the human NPAP60L nucleoporin gene. Cytogenet Cell Genet 85:221-6 (1999) doi:10.1159/000015297
